enabled by angpt1 Drer
Organism: Danio rerio
Type: Gene Ontology causal activity model

Activities:
1. activity of angpt1 [PMID 38235293]
   is causally upstream of or within brain development [PMID 38235293]

2. activity of itgb1b [PMID 38235293]
   is causally upstream of or within brain development [PMID 38235293]

Gene products: angpt1, itgb1b